Genes directly effecting TAG biosynthesis in R
Functional genomics of lipid metabolism in the oleaginous yeast Rhodosporidium toruloides. Samuel T Coradetti, et al. eLife. 2018;7:e32110. PMC5922974, Figure 6—figure supplement 1

Model pathway illustrating genes involved in glycolysis, triacylglyceride (TAG) synthesis, and cytosolic NAD+/NADH balance during TAG synthesis. Genes for which mutants had altered lipid accumulation (enrichment scores in clusters LA1, LA6, LA7, or LA8) are highlighted in orange or blue. Genes with low rates of T-DNA insertion (essential genes and genes for which mutants have a strong growth defect) are highlighted in grey. The primary source of NADPH in R. toruloides remains unclear (see Appendix 1 for detail). Speculative pathways mediating NADPH production are indicated with dashed grey arrows. DAG: diacylglycerol, PA: phosphatidic acid, LPA: lysophosphatidic acid, G3P: glycerol-3-phosphate, DHAP: dihydroxy-acetone-phosphate, GADP: glycerate 3-phosphate, 1,3BPG: 1,3-bisphosphoglycerate, 3 PG: 3-phosphoglycerate, 2 PG: 2-phosphoglycerate, PEP: phosphoenolpyruvate, OAA: oxaloacetate.

Possible Homo sapiens genes, matched automatically to the figure's text: FBP1, TPI1, NDE1, IMPA1, PDA1, SQSTM1, ACLY, ENO1, MPC1, MPC2, PCK1, PGK1, FAS
